RHEA:78835: 3''-dehydropuerarin = 1,5-anhydro-D-erythro-hex-1-en-3-ulose + daidzein

Left side:
- 3''-dehydropuerarin [3''-oxopuerarin(1−)]: CHEBI:229571; formula C21H17O9, charge -1; SMILES O=C1[C@@H](O)[C@H](c2c([O-])ccc3c(=O)c(-c4ccc(O)cc4)coc23)O[C@H](CO)[C@H]1O
Right side:
- 1,5-anhydro-D-erythro-hex-1-en-3-ulose: CHEBI:195275; formula C6H8O5, charge 0; SMILES O=C1C(O)=CO[C@H](CO)[C@H]1O
- daidzein [daidzein(1−)]: CHEBI:77764; formula C15H9O4, charge -1; SMILES O=c1c(-c2ccc(O)cc2)coc2cc([O-])ccc12
Reaction SMILES (left to right): O=C1C(C2=CC=C(O)C=C2)=COC2=C1C=CC([O-])=C2[C@@H]1O[C@H](CO)[C@@H](O)C(=O)[C@H]1O>>O=C1C(C2=CC=C(O)C=C2)=COC2=C1C=CC([O-])=C2.O=C1C(O)=CO[C@H](CO)[C@H]1O
Status: approved, chemically balanced.
Cross-references: MetaCyc RXN-23264

Literature: PMID:32385077, PMID:34728636
